Lclat1, lysocardiolipin acyltransferase 1 (Mus musculus)
========================================================

Lipid-related gene in the LIPID MAPS Proteome Database (LMP005442). Gene ID 225010. UniProt Q3UN02.

Synonyms: AI181996; Agpat8; Alcat1; Gm91; Lycat
Map Location: 17 E2 17
GO function: transferase activity, transferring acyl groups (IDA)
GO component: endoplasmic reticulum (IDA); membrane (IEA)
Domains: Phospholipid/glycerol acyltransferase